PtrR regulon
Escherichia coli K-12 MG1655, RegulonDB 14.5

Encoded by: ptrR
Also called: YneJ; PtrR; LysR-type transcriptional regulator
Active forms: PtrR, DNA-binding transcriptional regulator PtrR-L-glutamine
Inactive forms: PtrR-glt, PtrR-4-aminobutanoate
Effectors that activate it: L-glutamine
Effectors that inactivate it: L-glutamate, 4-aminobutanoate
Effectors bound in the interactions listed: L-glutamine
Regulator type: transcription factor
Targets: 13 genes (6 activated, 7 repressed, 0 both)
Site symmetry: inverted-repeat
Sequences: binding site in capitals, flanks in lower case

Regulated transcription units and genes:
- sad-glsB-yneG: sad, succinate semialdehyde dehydrogenase (NAD(P)+) Sad; glsB, glutaminase 2; yneG, DUF4186 domain-containing protein YneG
    activator when bound to L-glutamine, site atccatagcaTTCTCGATTCGTGAAtaagtggctt at -89.0 from the first gene; strong evidence (manually curated inference based on sequence pattern discovery; chip-exo evidence used in manual assertion; chip-seq evidence used in manual assertion; high-throughput rna-seq evidence; quantitative reverse transcription polymerase chain reaction evidence). PMID 34428301, 35835781
- gabD: gabD, succinate-semialdehyde dehydrogenase (NADP+) GabD
    activator when bound to L-glutamine; weak evidence (chip-seq evidence used in manual assertion; quantitative reverse transcription polymerase chain reaction evidence). PMID 35835781
- gadA: gadA, glutamate decarboxylase A
    repressor when bound to L-glutamine; weak evidence (chip-seq evidence used in manual assertion; reverse transcription polymerase chain reaction evidence). PMID 35835781
- gadB: gadB, glutamate decarboxylase B
    repressor when bound to L-glutamine; weak evidence (chip-seq evidence used in manual assertion; reverse transcription polymerase chain reaction evidence). PMID 35835781
- acrAB: acrA, multidrug efflux pump membrane fusion lipoprotein AcrA; acrB, multidrug efflux pump RND permease AcrB
    activator when bound to L-glutamine; weak evidence (chip-pcr evidence used in manual assertion; reverse transcription polymerase chain reaction evidence). PMID 35835781
- acrR: acrR, DNA-binding transcriptional repressor AcrR
    repressor; weak evidence (chip-pcr evidence used in manual assertion; chip-seq evidence used in manual assertion; reverse transcription polymerase chain reaction evidence). PMID 35835781
- puuCBE: puuC, γ-glutamyl-γ-aminobutyraldehyde dehydrogenase; puuB, γ-glutamylputrescine oxidase; puuE, 4-aminobutyrate aminotransferase PuuE
    repressor when bound to L-glutamine; weak evidence (chip-seq evidence used in manual assertion; quantitative reverse transcription polymerase chain reaction evidence). PMID 35835781
- puuA: puuA, glutamate-putrescine ligase
    repressor when bound to L-glutamine; weak evidence (chip-seq evidence used in manual assertion; quantitative reverse transcription polymerase chain reaction evidence). PMID 35835781
